An enzyme

Name of this enzyme: Transferred to 1.14.14.139
EC 1.14.18.8
Class: Oxidoreductases > Acting on paired donors, with incorporation or reduction of molecular oxygen > With another compound as one donor, and incorporation of one atom of oxygen into the other donor

Comment:
- Transferred entry: 7alpha-hydroxycholest-4-en-3-one 12alpha-hydroxylase. Now included with EC 1.14.14.139, 5beta-cholestane-3alpha,7alpha-diol 12alpha-hydroxylase

History:
- EC 1.14.18.8 created 2005 as EC 1.14.13.95, transferred 2015 to EC 1.14.18.8, deleted 2020
